Biosynthesis pathways for s2T and other sulphur-containing cofactors
Common thiolation mechanism in the biosynthesis of tRNA thiouridine and sulphur-containing cofactors. Naoki Shigi, et al. EMBO J. 2008 Dec 17;27(24):3267-3278. PMC2609741, Figure 1

Biosynthesis pathways for s2T and other sulphur-containing cofactors. (A) Biosynthesis of 2-thioribothymidine (s2T) from ribothymidine (rT). We identified a new biosynthetic gene, TtuC. The requirement for other proteins or cofactors remains to be investigated. (B) Chemical structures of molybdenum cofactor (Moco) and thiamin. The molybdopterin (MPT) of Moco and the hydroxyethylthiazole (HET) moiety of thiamin are boxed by dotted lines. (C) Comparison of the biosynthesis pathways of sulphur-containing molecules (a–c) and the eukaryote-specific ubiquitin (Ub) conjugation system (d). In Moco synthesis (a), a thiocarboxylate (MoaD-COSH) serves as sulphur donor. Although cysteine desulphurases provide the sulphur atom for MoaD-COSH in E. coli, the in vivo sulphur source for MoaD-COSH has not been clarified in humans. In thiamin synthesis (b), a thiocarboxylate (ThiS-COSH) serves as the sulphur donor. An acyl–disulphide complex of ThiS–ThiF was detected in the E. coli pathway. In s2T synthesis (c), we analysed three steps and the intermediates in this study. In the Ub system (d), Ub-E1 thioester is formed as an important intermediate. The characteristic intermediates are boxed.
